Reaction: 2'-hydroxygenistein + [Oxidized NADPH---hemoprotein reductase] + H2O = genistein + [Reduced NADPH---hemoprotein reductase] + O2
Not balanced or not checked.
Compounds:
- 2'-hydroxygenistein (MNXM101549; chebi:140306), C15H9O6, charge -1, SMILES O=C1C(C2=C(O)C=C(O)C=C2)=COC2=CC([O-])=CC(O)=C12
- [Oxidized NADPH---hemoprotein reductase] (MNXM729103; keggC:C03161)
- H2O (WATER; mnx:WATER), H2O, charge 0, SMILES [H]O[H]
- genistein (MNXM1476; chebi:74224), C15H9O5, charge -1, SMILES O=C1C(C2=CC=C(O)C=C2)=COC2=C1C(O)=CC([O-])=C2
- [Reduced NADPH---hemoprotein reductase] (MNXM728239; keggC:C03024)
- O2 (MNXM735438; chebi:15379), O2, charge 0, SMILES O=O

The same reaction in each source database:
- KEGG: Genistein + [Reduced NADPH---hemoprotein reductase] + Oxygen <=> 2'-Hydroxygenistein + [Oxidized NADPH---hemoprotein reductase] + H2O

Names: genistein,[reduced NADPH---hemoprotein reductase]:oxygen oxidoreductase (2'-hydroxylating); isoflavone 2'-hydroxylase
EC numbers: 1.14.14.90 (isoflavone 2'-hydroxylase)
Source identifiers: KEGG R06607
MetaNetX MNXR151879
